A Rapid Induction Mechanism for Lin28a in Trophic Responses
A Rapid Induction Mechanism for Lin28a in Trophic Responses. Alexandra M. Amen, et al. Mol Cell. ;65(3):490-503.e7. PMC5325678, Figure 7

Shown is a graphical model. Left: at baseline, TRBP undergoes polyubiquitination and degradation facilitated by Merlin protein. Lin28a protein levels are negligible as it undergoes rapid turnover. Right: growth factor binding to cognate receptors activates Erk1/2 signaling and subsequent TRBP phosphorylation, which stabilizes TRBP and enhances the TRBP/Lin28a protein complex, elevating Lin28a protein levels. Downstream inhibition of Let-7 miRNAs facilitates protein synthesis from pro-growth mRNAs. Bottom: The rapid Erk1/2-dependent induction pathway exerts Lin28a-dependent trophic effects on neuronal spines and peritoneal macrophage survival.

Candidate Homo sapiens genes, from OCR of the figure and alias matching: MAPK3, LIN28A, DICER1, NF2
